MNXR112005: R08460

Reaction: (S)-reticuline = Isoboldine
Not balanced or not checked.
Compounds:
- (S)-reticuline (MNXM1059; chebi:57873), C19H24NO4, charge 1, SMILES COC1=CC2=C(C=C1O)[C@H](CC1=CC(O)=C(OC)C=C1)[NH+](C)CC2
- Isoboldine (MNXM9508; chebi:5986), C19H21NO4, charge 0, SMILES COC1=CC2=C(C=C1O)C[C@H]1C3=C(C=C(OC)C(O)=C23)CCN1C

The same reaction in each source database:
- KEGG R08460: (S)-Reticuline <=> (S)-Isoboldine
- ModelSEED rxn12106 (R08460): (+)-Reticuline = 2 H+ + Isoboldine
